# pectic polysaccharide degradation locus of Bacteroides ovatus strain ATCC 8483 (PUL0786)

Experimentally studied polysaccharide utilization locus (dbCAN-PUL).
Substrate: pectic polysaccharide
Direction: degradation
Organism: Bacteroides ovatus strain ATCC 8483
Genome: NZ_CP012938.1, 686700-736482
Loci: Bovatus_RS02815-Bovatus_RS02940 (Bovatus_00577-Bovatus_00602)
Evidence: RNA-seq, reducing-sugar assay, growth assay, high performance gel permeation chromatography, gas chromatography, RNA-seq, differential gene expression
PMID: 38890895+39892338
CAZyme families: CBM67|GH78,CBM67|GH78|GH33,CE19,GH105,GH130_2,GH140,GH143|GH142,GH163,GH18,GH28,GH43_18,GH92,GH95,PL1_2
Paper: The Utilization by Bacteroides spp. of a Purified Polysaccharide from Fuzhuan Brick Tea. 38890895, Foods. 2024 May 26;13(11):1666. doi: 10.3390/foods13111666.

In the present study, four Bacteroides species that could degrade Fuzhuan brick tea polysaccharide-3 (FBTPS-3) were isolated from human feces and identified to be Bacteroides ovatus, B. uniformis, B. fragilis and B. thetaiotaomicron. The four Bacteroides species showed growth on FBTPS-3 as the carbon source, and B. ovatus showed the best capability for utilizing FBTPS-3 among the four species since B. ovatus could utilize more FBTPS-3 during 24 h fermentation. Moreover, the four Bacteroides species could metabolize FBTPS-3 and promote the production of acetic, propionic and isovaleric acids. Transcriptome analysis of B. ovatus revealed that 602 genes were up-regulated by FBTPS-3, including two carbohydrate-active enzyme clusters and four polysaccharide utilization loci (PULs). The PUL 1 contained GH28 family that could hydrolyze rhamnogalacturonan and other pectic substrates, which was in line with our previous work that rhamnose and galacturonic acid were the main component monosaccharides of FBTPS-3. Collectively, the results suggested that FBTPS-3 could be utilized by Bacteroides spp., and it might be developed as a promising prebiotic targeting Bacteroidetes in intestinal environment.

Genes in order:

Bovatus_RS02815, 1-3327 (+): transporter, TC 1.B.14.6.13
Bovatus_RS02820, 3346-4923 (+): transporter, TC 8.A.46.2.2
Bovatus_RS02825, 4956-6020 (+): CAZyme, GH18
Bovatus_RS02830, 6043-7254 (+): DUF1735 and LamG domain-containing protein
Bovatus_RS02835, 7278-8243 (+): BT_3987 domain-containing protein
Bovatus_RS02840, 8408-10609 (+): CAZyme, GH163
Bovatus_RS02845, 10708-12036 (+): MFS transporter
Bovatus_RS02850, 12053-13021 (+): CAZyme, GH130_2
Bovatus_RS02855, 13029-15302 (+): CAZyme, GH92
Bovatus_RS02860, 15457-17118 (+): IS1182-like element ISBf3 family transposase
Bovatus_RS02865, 17418-18311 (+): sugar phosphate isomerase/epimerase family protein
Bovatus_RS02870, 18483-20006 (+): DUF4992 family lipoprotein
Bovatus_RS02875, 20037-23423 (+): transporter, TC 1.B.14.6.1
Bovatus_RS02880, 23436-25649 (+): RagB/SusD family nutrient uptake outer membrane protein
Bovatus_RS02885, 25855-27594 (+): CAZyme, PL1_2
Bovatus_RS02890, 27597-28265 (+): DUF3826 domain-containing protein
Bovatus_RS02895, 28471-29394 (+): CAZyme, GH43_18
Bovatus_RS02900, 29426-32746 (+): CAZyme, GH143 + GH142
Bovatus_RS02905, 33038-35872 (+): CAZyme, CBM67 + GH78
Bovatus_RS02910, 36073-37425 (+): CAZyme, GH28
Bovatus_RS02915, 37522-39486 (+): CAZyme, CE19
Bovatus_RS02920, 39719-40606 (-): SDR family NAD(P)-dependent oxidoreductase
Bovatus_RS02925, 40720-44580 (-): CAZyme, CBM67 + GH78 + GH33
Bovatus_RS02930, 44612-46078 (-): CAZyme, GH140
Bovatus_RS02935, 46099-47301 (-): CAZyme, GH105
Bovatus_RS02940, 47315-49783 (-): CAZyme, GH95